Reaction: Periplasmic lipopolysaccharide group O:11 with a short O antigen polysaccharide [side 1] = Periplasmic lipopolysaccharide group O:11 with a short O antigen polysaccharide [side 2]
Mass and charge balanced. Transport between compartments.
Compounds:
- Periplasmic lipopolysaccharide group O:11 with a short O antigen polysaccharide (MNXM1092079; biggM:LPS11_ST)

The same reaction in each source database:
- BiGG: Periplasmic lipopolysaccharide group O:11 with a short O antigen polysaccharide [model boundary] = Periplasmic lipopolysaccharide group O:11 with a short O antigen polysaccharide [extracellular]
- BiGG: Periplasmic lipopolysaccharide group O:11 with a short O antigen polysaccharide [extracellular] = Periplasmic lipopolysaccharide group O:11 with a short O antigen polysaccharide [periplasm]

Names: Lipopolysaccharide with a short O-antigenconsisting of 15 repeat unitsgroup O:11 export; Lipopolysaccharide with a short O-antigen consisting of 15 repeat units group O:11 lpt translocase via ATP binding cassette

Source identifiers: BiGG EX_LPS11_ST_e, BiGG LPS11TST
MetaNetX MNXR156465
